potassium voltage-gated channel Eag-related subfamily H member 2
KEGG ortholog K04905
Symbol: KCNH2, KV11.1

Diseases
- Long QT syndrome (H00720)
- Short QT syndrome (H00725)

Functional classification
- KEGG Orthology (KO) > Brite Hierarchies > Protein families: signaling and cellular processes > Ion channels
- Ion channels > Voltage-gated cation channels > Potassium channel, voltage-gated (Kv)

Genes in model organisms
- Homo sapiens (human): KCNH2
- Mus musculus (house mouse): Kcnh2
- Drosophila melanogaster (fruit fly): sei
- Caenorhabditis elegans (nematode): unc-103
- Rattus norvegicus (rat): Kcnh2
- Danio rerio (zebrafish): kcnh2b, kcnh2a

Cross-references
- GO: 0005249
- TC: 1.A.1.20.1

References
- Guasti L et al. Identification of a posttranslational mechanism for the regulation of hERG1 K+ channel expression and hERG1 current density in tumor cells. Mol Cell Biol 28:5043-60 (2008) doi:10.1128/MCB.00304-08
